Curated chemical-gene interactions, Comparative Toxicogenomics Database
Organism: Homo sapiens

The compound results in decreased activity of protein:
- KCNH2 (PMID 28551711)

Effects on cell and tissue processes:
- the compound results in increased leukocyte chemotaxis, in Neutrophils (PMID 3162655)

Compound: Cefotetan (MeSH D015313)
